ATG4A: innate immunity interactions
Curated in InnateDB. Organism: Homo sapiens.

- Cleavage reaction involving GABARAPL2 and ATG4A (cleavage reaction; ATG4A as enzyme, GABARAPL2 as enzyme target). protease assay, PMID 17347651